Organism: Bacillus thuringiensis (strain Al Hakam)

Member: Thymidylate synthase, gene thyA (BALH_2000), UniProt A0RDL9, EC 2.1.1.45
  dUMP + (6R)-5,10-methylene-5,6,7,8-tetrahydrofolate = 7,8-dihydrofolate + dTMP [RHEA:12104]
  Location: Cytoplasm
  Evidence for the pathway: by sequence model

Pathway: dTTP biosynthesis (pyrimidine metabolism) in Bacillus thuringiensis (strain Al Hakam).
